MNXR206041: reaction in the MetaNetX namespace

Reaction: PMF (MNXM01) [side 1] + pentanoate (MNXM3382) [side 1] = PMF (MNXM01) [side 2] + pentanoate (MNXM3382) [side 2]
Mass and charge balanced. Transport between compartments.

The same reaction in each source database:
- VMH M03134t2r: h [extracellular] + Valeric Acid [extracellular] => h [cytosol] + Valeric Acid [cytosol]
- VMH M03134t2rpp: h [periplasm] + Valeric Acid [periplasm] => h [cytosol] + Valeric Acid [cytosol]
